Protein: CACNA1C (calcium voltage-gated channel subunit alpha1 C)
Species: Homo sapiens
Database: PhosphoSitePlus regulatory sites
Protein type: Channel, calcium; Membrane protein, integral; Membrane protein, multi-pass
UniProt: Q13936

Modified sites with a known effect (5):
- S1535 phosphorylation: DYLTRDWsILGPHHL | domain Ion_trans | function: protein conformation | note: increased calcium influx through the channel | PMID 29123182
- Y1920 phosphorylation: ETSQDETyEVKMNHD | function: activity, induced | note: Ca(2+) currents | PMID 17942635
- S1981 phosphorylation: ASLGRRAsFHLECLK | function: activity, induced | note: Ca-v1.2 channel activity induced | PMID 22100296; 22310722; 31759979
- Y2134 phosphorylation: ELQDSRVyVSSL___ | process: signaling pathway regulation | note: mutation (Y to F) prevents depolarization-induced CRE activation | PMID 20128810
- Y2217 phosphorylation: ELQDSRVyVSSL___ | function: activity, induced; molecular association, regulation | protein binding: Src (induced) | PMID 17942635
